# PTK7
Organism: Homo sapiens
Protein name: Inactive tyrosine-protein kinase 7

Ligands in cell-cell communication lists:
1. POSTN (Periostin): listed by LIANA consensus, NicheNet v2, connectomeDB2020; secreted ligand; PMID 30348980
2. WNT5A (Protein Wnt-5a): listed by CellTalkDB, ConnectomeDB2025, LIANA consensus; PMID 26499793
3. 24-Epibrassinolide: listed by MetaLinksDB; metabolite binding; score 339
4. D-Mannose: listed by MetaLinksDB; metabolite binding; score 623
5. DSC2 (Desmocollin-2): listed by NicheNet v1; predicted
6. DSG2 (Desmoglein-2): listed by NicheNet v1; predicted
7. Fumaric acid: listed by MetaLinksDB; metabolite binding; score 428
8. Glycerol: listed by MetaLinksDB; metabolite binding; score 582
9. JAG2 (Protein jagged-2): listed by NicheNet v1; predicted
10. L-2,4-diaminobutyric acid: listed by MetaLinksDB; metabolite binding; score 428
11. PCDH7 (Protocadherin-7): listed by NicheNet v1; predicted
12. WNT3A (Protein Wnt-3a): listed by ConnectomeDB2025; PMID 21772251, 28420671
13. WNT8A (Protein Wnt-8a): listed by ConnectomeDB2025; PMID 21772251
14. WNT9A (Protein Wnt-9a): listed by NicheNet v1; predicted
15. beta-Sitostenone: listed by MetaLinksDB; metabolite binding; score 428